Regulog: UdhR - Burkholderia
Species: Burkholderia
Database: RegPrecise 3
Biological process: Glucuronate utilization; Galacturonate utilization
Regulator family: LacI
Regulator type: Transcription factor
Genomes: Burkholderia vietnamiensis G4 (3 genes); Burkholderia cepacia AMMD (3 genes); Burkholderia phymatum STM815 (3 genes); Burkholderia sp. 383 (3 genes)
Most common sites: TCGGAAAACGTTTTCCAA, TTGGAAAACGTTTTCCGA, TTGGAAAAACGTTTTCCA, TGGAAAAACGTTTTCCAC, CCGGAAAACGTTTTCCAA, TTGGAAAACGTTTTCCGG

Regulated gene orthologs, most conserved first:
- exuT (Hexuronate transporter, MFS superfamily): 4 of 4 genomes (Bcep1808_3987, Bamb_5234, Bphy_5675, Bcep18194_B2718)
- udhR (Transcriptional regulator for hexuronate utilization, LacI family): 4 of 4 genomes (Bcep1808_3988, Bamb_5235, Bphy_5674, Bcep18194_B2717)
- udh (Uronate dehydrogenase (EC 1.1.1.203)): 4 of 4 genomes (Bcep1808_3989, Bamb_5236, Bphy_5673, Bcep18194_B2716)
